ModelSEED model template for archaea, version 6. Each reaction is followed by the functional roles that bring it into a model.

Pyruvate + TPP + H+ => CO2 + 2-Hydroxyethyl-ThPP (rxn00011; conditional)
  requires: Acetolactate synthase small subunit (EC 2.2.1.6), Xanthomonadales type OR Acetolactate synthase, catabolic (EC 2.2.1.6) OR (Pyruvate decarboxylase (EC 4.1.1.1) AND Pyruvate dehydrogenase E1 component alpha subunit (EC 1.2.4.1) AND Pyruvate dehydrogenase E1 component (EC 1.2.4.1) AND Pyruvate dehydrogenase E1 component beta subunit (EC 1.2.4.1)) OR Acetolactate synthase small subunit (EC 2.2.1.6) OR Acetolactate synthase large subunit (EC 2.2.1.6)
ATP + Phosphate + Pyruvate => PPi + AMP + Phosphoenolpyruvate + 2 H+ (rxn00151; conditional)
  requires: Pyruvate,phosphate dikinase (EC 2.7.9.1)
ATP + Oxaloacetate => ADP + CO2 + Phosphoenolpyruvate (rxn00247; conditional)
  requires: Phosphoenolpyruvate carboxykinase [ATP] (EC 4.1.1.49)
PPi + Oxaloacetate => Phosphate + CO2 + Phosphoenolpyruvate (rxn00252; conditional)
  requires: phosphoenolpyruvate carboxykinase (diphosphate) (EC 4.1.1.38)
Oxaloacetate + GTP => CO2 + GDP + Phosphoenolpyruvate (rxn00305; conditional)
  requires: Phosphoenolpyruvate carboxykinase [GTP] (EC 4.1.1.32)
Oxaloacetate + ITP => CO2 + Phosphoenolpyruvate + IDP (rxn00519; conditional)
CO2 + Pyruvate <=> H+ + enol-Oxaloacetate (rxn00164; conditional)
O2 + Phosphate + Pyruvate + H+ => CO2 + H2O2 + Acetylphosphate (rxn00152; conditional)
  requires: Pyruvate oxidase (EC 1.2.3.3)
H2O + Acetylphosphate => Phosphate + Acetate + H+ (rxn00227; conditional)
  requires: Acylphosphate phosphohydrolase (EC 3.6.1.7), putative OR Acylphosphate phosphohydrolase (EC 3.6.1.7)
ADP + Phosphate + Acetyl-CoA => ATP + CoA + Acetate (rxn00172; conditional)
  requires: Acetyl-CoA synthetase (ADP-forming) alpha chain (EC 6.2.1.13) OR Acetyl-CoA synthetase (ADP-forming) beta chain (EC 6.2.1.13) OR Acetyl-CoA synthetase (ADP-forming) alpha and beta chains, putative
CoA + Pyruvate => Acetyl-CoA + Formate (rxn00157; conditional)
  requires: Pyruvate formate-lyase (EC 2.3.1.54)
O2 + CoA + Pyruvate + H+ => CO2 + Acetyl-CoA + H2O2 (rxn00156; conditional)
H2O + Acetyl-CoA => CoA + Acetate + H+ (rxn00170; conditional)
PPi + Acetate <=> Phosphate + Acetylphosphate (rxn00230; conditional)
  requires: acetate kinase (diphosphate) (EC 2.7.2.12)
CoA + Acetyl adenylate <=> AMP + Acetyl-CoA + H+ (rxn00176; conditional)
ATP + Acetyl-CoA + H2CO3 => ADP + Phosphate + H+ + Malonyl-CoA (rxn00533; conditional)
  requires: Biotin carboxylase (EC 6.3.4.14) OR Biotin carboxyl carrier protein OR Acetyl-coenzyme A carboxyl transferase alpha chain (EC 6.4.1.2) OR Acetyl-coenzyme A carboxyl transferase beta chain (EC 6.4.1.2)
H2O + Acetyl-CoA + 2-Oxoglutarate => CoA + H+ + Homocitrate (rxn00202; conditional)
  requires: Homocitrate synthase (EC 2.3.3.14) AND Homocitrate synthase omega subunit (EC 2.3.3.14)
Acetyl-CoA + Propionate <=> Acetate + Propionyl-CoA (rxn00677; conditional)
ATP + Acetate => PPi + Acetyl adenylate (rxn00226; conditional)
CoA + H+ + (R)-2-Ethylmalate <=> H2O + Acetyl-CoA + 2-Oxobutyrate (rxn00739; conditional)
CoA + S-Acetyldihydrolipoamide => Acetyl-CoA + Dihydrolipoamide (rxn01871; conditional)
  requires: Dihydrolipoamide acetyltransferase component of pyruvate dehydrogenase complex (EC 2.3.1.12)
Lipoamide + 2-Hydroxyethyl-ThPP => TPP + S-Acetyldihydrolipoamide (rxn02342; conditional)
  requires: Pyruvate dehydrogenase E1 component (EC 1.2.4.1) AND Pyruvate dehydrogenase E1 component alpha subunit (EC 1.2.4.1) AND Pyruvate dehydrogenase E1 component beta subunit (EC 1.2.4.1)
H2O + NAD + L-Lactaldehyde <=> NADH + 2 H+ + L-Lactate (rxn01053; conditional)
  requires: Aldehyde dehydrogenase B (EC 1.2.1.22) OR Lactaldehyde dehydrogenase involved in fucose or rhamnose utilization (EC 1.2.1.22) OR Aldehyde dehydrogenase A (EC 1.2.1.22) OR Predicted lactaldehyde dehydrogenase (EC 1.2.1.22)
2 Cytochrome c3+ + L-Lactate <=> Pyruvate + 2 H+ + 2 Cytochrome c2+ (rxn00145; conditional)
  requires: L-lactate dehydrogenase (EC 1.1.2.3) OR L-lactate dehydrogenase
ATP + Pyruvate + H2CO3 <=> ADP + Phosphate + Oxaloacetate + H+ (rxn00250; conditional)
  requires: (Pyruvate carboxyl transferase subunit B (EC 6.4.1.1) AND Pyruvate carboxylase subunit A (EC 6.4.1.1) AND Pyruvate carboxylase subunit B (biotin-containing) (EC 6.4.1.1) AND pyruvate carboxylase (EC 6.4.1.1) AND Pyruvate carboxyl transferase (EC 6.4.1.1) AND Pyruvate carboxylase subunit B (EC 6.4.1.1) AND Pyruvate carboxyl transferase subunit A (EC 6.4.1.1)) OR Pyruvate:Oxaloacetate transcarboxylase domain protein / Biotin carboxyl carrier protein OR Pyruvate:Oxaloacetate transcarboxylase domain protein
Oxaloacetate + H+ => CO2 + Pyruvate (rxn00162; conditional)
  requires: Oxaloacetate decarboxylase involved in citrate fermentation, predicted (EC 4.1.1.3) AND Oxaloacetate decarboxylase involved in citrate fermentation (EC 4.1.1.3) AND Oxaloacetate decarboxylase alpha chain (EC 4.1.1.3) AND Oxaloacetate decarboxylase beta chain (EC 4.1.1.3) AND Oxaloacetate decarboxylase gamma chain (EC 4.1.1.3) AND oxaloacetate decarboxylase (EC 4.1.1.3) AND Oxaloacetate decarboxylase, divalent-cation-dependent (EC 4.1.1.3)
H2O + Pyruvate + Q => CO2 + Acetate + QH2 (rxn12210; gapfilling)
H2O + NAD + D-Lactaldehyde <=> NADH + 2 H+ + D-Lactate (rxn01273; conditional)
2 Cytochrome c3+ + D-Lactate <=> Pyruvate + 2 H+ + 2 Cytochrome c2+ (rxn00146; conditional)
  requires: D-lactate dehydrogenase (cytochrome) (EC 1.1.2.4) OR D-Lactate dehydrogenase, cytochrome c-dependent (EC 1.1.2.4)
H2O + NAD + 2-Oxopropanal <=> NADH + Pyruvate + 2 H+ (rxn00149; conditional)
H2O + NADP + 2-Oxopropanal <=> NADPH + Pyruvate + 2 H+ (rxn00150; conditional)
NAD + L-Malate => NADH + CO2 + Pyruvate (rxn00159; conditional)
  requires: Malolactic enzyme (EC 1.-.-.-) OR NAD-dependent malic enzyme (EC 1.1.1.38)
NADP + L-Malate => NADPH + CO2 + Pyruvate (rxn00161; conditional)
  requires: NADP-dependent malic enzyme (EC 1.1.1.40)
NAD + L-Lactate <=> NADH + Pyruvate + H+ (rxn00499; conditional)
  requires: L-lactate dehydrogenase (EC 1.1.1.27) OR L-lactate dehydrogenase
NAD + D-Lactate <=> NADH + Pyruvate + H+ (rxn00500; conditional)
  requires: D-lactate dehydrogenase (EC 1.1.1.28) OR D-lactate dehydrogenase
Oxaloacetate + L-Lactate <=> Pyruvate + L-Malate (rxn01054; conditional)
NADP + L-Malate <=> NADPH + Oxaloacetate + H+ (rxn00249; conditional)
FAD + H+ + L-Malate <=> Oxaloacetate + FADH2 (rxn00935; conditional)
  requires: Malate:quinone oxidoreductase (EC 1.1.5.4)
L-Malate <=> H2O + Fumarate (rxn00799; conditional)
  requires: Fumarate hydratase class I, aerobic (EC 4.2.1.2) OR Fumarate hydratase class I (EC 4.2.1.2) OR Fumarate hydratase class I, anaerobic (EC 4.2.1.2) OR Fumarate hydratase class II (EC 4.2.1.2) OR Fumarate hydratase class I, beta region (EC 4.2.1.2) OR Fumarate hydratase class I, alpha region (EC 4.2.1.2)
H2O + (R)-S-Lactoylglutathione => GSH + H+ + D-Lactate (rxn01274; conditional)
  requires: Hydroxyacylglutathione hydrolase (EC 3.1.2.6)
L-Lactate <=> D-Lactate (rxn01057; conditional)
  requires: LarA: implicated in lactate racemization
NADP + L-Lactaldehyde <=> NADPH + H+ + 2-Oxopropanal (rxn01618; conditional)
  requires: NADPH-dependent methylglyoxal reductase (D-lactaldehyde dehydrogenase) OR Methylglyoxal reductase (EC 1.1.1.283)
H2O + 2-Oxopropanal <=> H+ + D-Lactate (rxn08659; conditional)
NAD + D-Lactaldehyde <=> NADH + H+ + 2-Oxopropanal (rxn01831; conditional)
  requires: Hydroxypyruvate reductase (EC 1.1.1.81) OR Glyoxylate reductase (EC 1.1.1.79) OR methylglyoxal reductase (NADH-dependent) (EC 1.1.1.78) OR glyoxylate reductase (NADP+) (EC 1.1.1.79)
(R)-S-Lactoylglutathione <=> GSH + 2-Oxopropanal (rxn01834; conditional)
  requires: Lactoylglutathione lyase (EC 4.4.1.5) OR Possible glyoxylase family protein (Lactoylglutathione lyase) (EC 4.4.1.5)
enol-Oxaloacetate <=> H2O + 2-Butynedioic acid (rxn02917; conditional)
H2O + H+ + 2-Butynedioic acid => CO2 + Pyruvate (rxn00163; conditional)
Succinate + Q <=> Fumarate + QH2 (rxn06109; conditional)
O2 + L-Lactate => H2O + CO2 + Acetate (rxn00229; conditional)
H2O + NAD + Acetaldehyde => NADH + Acetate + 2 H+ (rxn00506; conditional)
  requires: Aldehyde dehydrogenase (EC 1.2.1.3)
H2O + NADP + Acetaldehyde => NADPH + Acetate + 2 H+ (rxn00507; conditional)
  requires: Uncharacterized oxidoreductase YghA AND Putative NAD(P)-dependent oxidoreductase EC-YbbO AND NADPH-dependent broad range aldehyde dehydrogenase YqhD AND Aldehyde dehydrogenase B (EC 1.2.1.22)
L-Lactate <=> Formate + Acetaldehyde (rxn00542; conditional)
H2O + Acetaldehyde + Pyrroloquinoline-quinone <=> Acetate + H+ + PQQH2 (rxn00749; conditional)
H2O + Acetyl-CoA + 2-Oxovalerate => CoA + H+ + 2-Propylmalate (rxn03432; gapfilling)

Name of this pathway: Pyruvate metabolism